8-oxoguanine deaminase
EC 3.5.4.32
Class: Hydrolases > Acting on carbon-nitrogen bonds, other than peptide bonds > In cyclic amidines
Systematic name: 8-oxoguanine aminohydrolase
Also called: 8-OGD

Reaction:
- 8-oxoguanine + H2O = urate + NH3

Reactions in KEGG:
- 8-Oxoguanine + H2O <=> Urate + Ammonia (R09876)

Substrates:
- 8-oxoguanine; H2O

Products:
- urate; NH3

Comment:
- Zn2+ is bound in the active site. 8-Oxoguanine is formed via the oxidation of guanine within DNA by reactive oxygen species. If uncorrected, this modification leads to the incorporation of 8-oxoG:A mismatches and eventually to G:C to T:A transversions.

Orthologs:
- 8-oxoguanine deaminase (K18456)

History:
- EC 3.5.4.32 created 2012

References:
- Hall RS et al. The hunt for 8-oxoguanine deaminase. J Am Chem Soc 132:1762-3 (2010) PMID:20088583
